# MZF1 (myeloid zinc finger 1)

Organism: Homo sapiens
Source: HTRIdb
Content: experimentally verified transcription factor binding to human genes, grouped by technique and paper

Chromatin Immunoprecipitation, PMID 17851584 (1):
PADI1

Electrophoretic Mobility Shift Assay, PMID 10871406 (1):
TERT
